CACNA2D1 (Homo sapiens): relations recorded in HumanCyc
The pairs below are inferred automatically from reactions and complexes. Any citations are for those, not for the pair itself.

CACNA2D1 catalyses a step that follows the step catalysed by SLC24A1; SLC8A3.
CACNA2D1 catalyses a step that precedes the step catalysed by SLC24A1; SLC8A3.
CACNA2D1 controls transport of the chemical calcium(2+).